Epigenetic Manipulation Induced Production of Immunosuppressive Chromones and Cytochalasins from the Mangrove Endophytic Fungus Phomopsis asparagi DHS-48
Epigenetic Manipulation Induced Production of Immunosuppressive Chromones and Cytochalasins from the Mangrove Endophytic Fungus Phomopsis asparagi DHS-48. Ting Feng, et al. Mar Drugs. 2022 Oct;20(10):616. PMC9605342, SF1

Proposed biosynthetic pathway for compounds 5 and 9 from 6.
